LSS
Organism: Homo sapiens
Identifier: P48449
Protein name: Lanosterol synthase

Regulation collected from pathway and interaction resources:
- MYC (Myc proto-oncogene protein) activates LSS [SPIKE; PMID 17093053]
- AR (Androgen receptor) regulates transcription of LSS [HTRIdb; PMID 20610535]
- EGR1 (Early growth response protein 1) regulates transcription of LSS [ENCODE-proximal, JASPAR, PAZAR, ReMap, DoRothEA confidence B; PMID 20690147]
- HDAC3 (Histone deacetylase 3) induces transcription of LSS [TRRUST; PMID 17925399]
- YY1 (Transcriptional repressor protein YY1) induces transcription of LSS [DoRothEA-A, ExTRI, HTRI, HTRIdb, NTNU.Curated, TRRUST, DoRothEA confidence A; PMID 17925399]

Intercellular roles and location: intracellular, receptor, transmembrane